ethyl sulfate (cpd23945) in ModelSEED biochemistry

formula C2H5O4S, charge -1, mass 126.0; SMILES CCOS(=O)(=O)[O-]; InChIKey KIWBPDUYBMNFTB-UHFFFAOYSA-M

MetaCyc CPD-13588

Formed in:
- ethyl sulfate [inside] <=> ethyl sulfate [outside] (rxn39196)